iMM1415: Exchange and demand reactions
Organism: Mus musculus
1 reaction.

Boundary reactions, extracellular space, closed by default: Retpalm LSQBKT deleted 10 FSLASH 09 FSLASH 2005 06:18:49 PM RSQBKT e.